Kinase or kinase group: DAPK1 (death associated protein kinase 1)
Species: Mus musculus
Database: Phospho.ELM

Substrates and sites (2):
- Dapk1 (death associated protein kinase 1): S308 KFAARKKWKQSVRLISLCQRL; PMID 15729359
- Myl12b (myosin, light chain 12B, regulatory): T19 KTTKKRPQRATSNVFAMFDQS; PMID 14600263
